BCL10 (Homo sapiens): relations recorded in PhosphoSitePlus

BCL10 has its phosphorylation controlled by AKT1 [PMID 16280327, 20466000, 21700900]; IKBKB [PMID 16818229, 17052756, 17371994, 19651622, 20166139, 20466000 and 20 more].